MNXR199517: reaction in the MetaNetX namespace

Reaction: proatranorin III + H2O = proatranorin VI
Mass and charge balanced.
Compounds:
- proatranorin III (MNXM1377802; chebi:192550), C18H15O8, charge -1, SMILES CC1=CC(OC(=O)C2=C(O)C(C=O)=C(O)C=C2C)=C(C)C(O)=C1C(=O)[O-]
- H2O (WATER; mnx:WATER), H2O, charge 0, SMILES [H]O[H]
- proatranorin VI (MNXM1559583; metacycM:CPD-25215), C18H17O9, charge -1, SMILES CC1=CC(O)=C(C(O)O)C(O)=C1C(=O)OC1=CC(C)=C(C(=O)[O-])C(O)=C1C

The same reaction in each source database:
- MetaCyc RXN-22765: proatranorin VI => proatranorin III + H2O
